Reaction: H2O + NADP+ + 4-Aminobutanal <-> H+ + NADPH + 4-Aminobutanoate (SABIO-RK)

Escherichia coli: aminobutyraldehyde dehydrogenase (EC 1.2.1.19), patD (P77674). Source: Identification of Escherichia coli K12 YdcW protein as a gamma-aminobutyraldehyde dehydrogenase (PMID 16023116).
  4-Aminobutanal + H2O + NADP+ => 4-Aminobutanoate + NADPH + H+; rate law Michaelis-Menten; pH 7.5, 25 °C; Km(NADP+) 0.000484 ± 7.2e-05 M, concentration(NADP+) 2.5e-05 to 0.005 M, concentration(unknown compound) 0.000375 to 0.0025 mg/ml, kcat/Km(NADP+) 4333 M^-1 s^-1, concentration(4-Aminobutanal) 0.0005 M, kcat 2.117 ± 0.06667 s^-1, Vmax 4.183e-05 ± 3.333e-06 mol s^-1 g^-1